Caption: Pathways for H2S production and oxidation. H2S biogenesis catalyzed by the trans-sulfuration pathway enzymes, CBS and CSE occurs in the cytoplasm. The AAT/MST pathway exists in the cytoplasm and in the mitochondrion. Sulfide is oxidized in the mitochondrion by SQR to generate persulfide. In the second step, the persulfide is oxidized by ETHE1, a dioxygenase, to generate sulfite that can either be oxidized by rhodanese or by sulfite oxidase. Electrons released in the SQR reaction are captured by ubiquinone and transferred to the electron transport chain at the level of complex III. AAT, aspartate aminotransferase; CBS, cystathionine β-synthase; CSE, cystathionine γ-lyase (γ-cystathionase); ETHE1, sulfur or persulfide dioxygenase; SQR, sulfide quinone oxidoreductase; H2S, hydrogen sulfide. To see this illustration in color, the reader is referred to the web version of this article at www.liebertpub.com/ars
Paper: Enzymology of H2S Biogenesis, Decay and Signaling. Omer Kabil, et al. Antioxid Redox Signal. 2014 Feb 10;20(5):770-782. PMC3910450, F1
Pathway figure: Enzymology of H2S Biogenesis, Decay and Signaling
